Pathway: L-arginine degradation via ADI pathway
Organism: Staphylococcus aureus (strain Mu3 / ATCC 700698)

Class: Amino-acid degradation

Sub-pathway: carbamoyl phosphate from L-arginine
Step 1 of 2: Arginine deiminase, gene arcA (SAHV_2619), UniProt A7X719, EC 3.5.3.6
  L-arginine + H2O = L-citrulline + NH4(+) [RHEA:19597]
  Location: Cytoplasm
  Evidence for the pathway: by sequence model
